NOP16 (SGD:S000000804)
Organism: Saccharomyces cerevisiae S288C
Type: Gene Ontology causal activity model

Annotated activities:
- NOP16 acts in ribosomal large subunit biogenesis [PMID 11583614]
- NOP16 has no recorded molecular function [GO_REF:0000015]
Other statements:
- NOP16 (located in nucleolus) [PMID 10684247]
- NOP16 (located in nucleus) [PMID 10684247]
- NOP16 (part of preribosome, large subunit precursor) [PMID 17443350]